2-deoxy-D-ribose 1-phosphate degradation in Streptococcus pyogenes serotype M1

Class: Carbohydrate degradation

Sub-pathway: D-glyceraldehyde 3-phosphate and acetaldehyde from 2-deoxy-alpha-D-ribose 1-phosphate
Step 1 of 2: Phosphopentomutase, gene deoB (SPy_0890), UniProt P63927, EC 5.4.2.7
  2-deoxy-alpha-D-ribose 1-phosphate = 2-deoxy-D-ribose 5-phosphate [RHEA:27658]
  alpha-D-ribose 1-phosphate = D-ribose 5-phosphate [RHEA:18793]
  Cofactors: Mn(2+)
  Location: Cytoplasm
  Function: Isomerase that catalyzes the conversion of deoxy-ribose 1-phosphate (dRib-1-P) and ribose 1-phosphate (Rib-1-P) to deoxy-ribose 5-phosphate (dRib-5-P) and ribose 5-phosphate (Rib-5-P), respectively.
  Evidence for the pathway: by sequence model
Step 2 of 2: Deoxyribose-phosphate aldolase, gene deoC (SPy_1867), UniProt Q99Y51, EC 4.1.2.4
  2-deoxy-D-ribose 5-phosphate = D-glyceraldehyde 3-phosphate + acetaldehyde [RHEA:12821]
  Location: Cytoplasm
  Function: Catalyzes a reversible aldol reaction between acetaldehyde and D-glyceraldehyde 3-phosphate to generate 2-deoxy-D-ribose 5-phosphate.
  Evidence for the pathway: by sequence model
